Organism: Sodalis glossinidius (strain morsitans)

Sub-pathway: nicotinate D-ribonucleotide from nicotinate
Step 1 of 1: Nicotinate phosphoribosyltransferase, gene pncB (SG1016), UniProt Q2NU84, EC 6.3.4.21
  5-phospho-alpha-D-ribose 1-diphosphate + nicotinate + ATP + H2O = nicotinate beta-D-ribonucleotide + ADP + phosphate + diphosphate [RHEA:36163]
  Evidence for the pathway: by sequence model

Sub-pathway: deamido-NAD(+) from nicotinate D-ribonucleotide
Step 1 of 1: Probable nicotinate-nucleotide adenylyltransferase, gene nadD (SG0800), UniProt Q2NUV0, EC 2.7.7.18
  nicotinate beta-D-ribonucleotide + ATP + H(+) = deamido-NAD(+) + diphosphate [RHEA:22860]
  Evidence for the pathway: by sequence model

Sub-pathway: NAD(+) from deamido-NAD(+) (ammonia route)
Step 1 of 1: NH(3)-dependent NAD(+) synthetase, gene nadE (SG1866), UniProt Q2NRT4, EC 6.3.1.5
  deamido-NAD(+) + NH4(+) + ATP = AMP + diphosphate + NAD(+) + H(+) [RHEA:21188]
  Function: Catalyzes the ATP-dependent amidation of deamido-NAD to form NAD. Uses ammonia as a nitrogen source.
  Evidence for the pathway: by sequence model

Sub-pathway: quinolinate from iminoaspartate
Step 1 of 1: Quinolinate synthase, gene nadA (SG0889), UniProt Q2NUL1, EC 2.5.1.72
  iminosuccinate + dihydroxyacetone phosphate => quinolinate + phosphate + 2 H2O + H(+) [RHEA:25888]
  Cofactors: [4Fe-4S] cluster
  Location: Cytoplasm
  Function: Catalyzes the condensation of iminoaspartate with dihydroxyacetone phosphate to form quinolinate.
  Evidence for the pathway: by sequence model

Pathway: NAD(+) biosynthesis (cofactor biosynthesis) in Sodalis glossinidius (strain morsitans).
